MNXR142651: R group artificial flux

Reaction: 16 FADH2 [side 1] + 8 (9Z,12Z)-octadecadienoyl-CoA [side 2] = 16 FAD [side 1] + 9 R group 3 Coenzyme A homo sapiens [side 2]
Not balanced or not checked. Transport between compartments.
Compounds:
- FADH2 (MNXM1105762; chebi:58307), C27H33N9O15P2, charge -2, SMILES CC1=CC2=C(C=C1C)N(C[C@H](O)[C@H](O)[C@H](O)COP(=O)([O-])OP(=O)([O-])OC[C@H]1O[C@@H](N3C=NC4=C3N=CN=C4N)[C@H](O)[C@@H]1O)C1=C(N2)C(=O)NC(=O)N1
- (9Z,12Z)-octadecadienoyl-CoA (MNXM735506; chebi:57383), C39H62N7O17P3S, charge -4, SMILES CCCCC/C=C\C/C=C\CCCCCCCC(=O)SCCNC(=O)CCNC(=O)[C@H](O)C(C)(C)COP(=O)([O-])OP(=O)([O-])OC[C@H]1O[C@@H](N2C=NC3=C2N=CN=C3N)[C@H](O)[C@@H]1OP(=O)([O-])[O-]
- FAD (MNXM1364149; chebi:57692), C27H33N9O15P2, charge 0, SMILES CC1=CC2=C(C=C1C)N(C[C@H](O)[C@H](O)[C@H](O)COP(=O)(O)OP(=O)(O)OC[C@H]1O[C@@H](N3C=NC4=C3N=CN=C4N)[C@H](O)[C@@H]1O)C1=NC(=O)NC(=O)C1=N2
- R group 3 Coenzyme A homo sapiens (MNXM6416; biggM:R3coa_hs)

The same reaction in each source database:
- BiGG ARTFR34 (R group artificial flux): 2 Flavin adenine dinucleotide oxidized [mitochondrion] + 1.125 R group 3 Coenzyme A homo sapiens [cytosol] = 2 Flavin adenine dinucleotide reduced [mitochondrion] + Linoelaidyl coenzyme A [cytosol]
